Organism: Mus musculus
Source: miRTarBase
Content: experimentally tested microRNA to target interactions; genes are those of the organism named

Weak evidence from HITS-CLIP聽, PMID 24038734 (1):
H6pd

microRNA: hsa-miR-548j-3p
